Pathway figure: Canonical and Non-Canonical Sonic hedgehog (SHH) signaling pathway in endothelial progenitor cells (EPCs) and endothelial cells (ECs)
Paper: Sonic Hedgehog Signaling Pathway in Endothelial Progenitor Cell Biology for Vascular Medicine. Amankeldi A. Salybekov, et al. Int J Mol Sci. 2018 Oct;19(10):3040. PMC6213474, Figure 1
Candidate Homo sapiens genes, from OCR of the figure and alias matching: SHH, SMO, PTCH1, RHOA, SUFU, MMP2

Caption: Canonical and Non-Canonical Sonic hedgehog (SHH) signaling pathway in endothelial progenitor cells (EPCs) and endothelial cells (ECs). SHH molecule binds and activate the 12-pass transmembrane cell surface receptor Patched 1 (PTCH 1) that inhibits the smoothened (SMO) receptor to activate the binding of suppressor of fused (SUFU) and glioma-associated oncogene homolog1-A (GlLI 1A) to form a complex by autophosphorylation. EPCs are mostly activated by the non-canonical SHH signaling pathway in angiogenesis.
